Curated chemical-gene interactions, Comparative Toxicogenomics Database
Organism: Danio rerio

The compound results in decreased expression of mRNA:
- cry2, per2 (PMID 38830726)

The compound affects the expression of mRNA:
- nr4a2b, th (PMID 38830726)

Effects on cell and tissue processes:
- the compound affects embryonic body morphogenesis, in Embryo, Nonmammalian, Yolk Sac (PMID 38830726)
- [the compound affects embryonic body morphogenesis] which affects pigmentation, in Embryo, Nonmammalian (PMID 38830726)
- the compound results in decreased heart contraction, in Embryo, Nonmammalian, Heart (PMID 38830726)
- the compound results in decreased swimming behavior, in Embryo, Nonmammalian (PMID 38830726)

Compound: Aspartame (MeSH D001218)
